Left side:
- dimethyl sulfoxide (inside): CHEBI:28262; formula C2H6OS, charge 0; SMILES CS(C)=O
Right side:
- dimethyl sulfoxide (outside): CHEBI:28262; formula C2H6OS, charge 0; SMILES CS(C)=O
Reaction SMILES (left to right): CS(C)=O>>CS(C)=O
Status: approved, transport across a membrane, chemically balanced.

These participants make up RHEA:29699: dimethyl sulfoxide(in) = dimethyl sulfoxide(out)
Cross-references: EcoCyc TRANS-RXN0-273; MetaCyc TRANS-RXN0-273
